Organism: Simian virus 5 (isolate canine/CPI-)
EC: 3.2.1.18
Specific function: Attaches the virus to sialic acid-containing cell receptors and thereby initiating infection. Binding of HN protein to the receptor induces a conformational change that allows the F protein to trigger virion/cell membranes fusion (By similarity).Neuraminidase activity ensures the efficient spread of the virus by dissociating the mature virions from the neuraminic acid containing glycoproteins.
Domains: HN (PF00423)

## Gene Ontology
Biological process: virion attachment to host cell; viral entry into host cell
Cellular component: host cell plasma membrane; virion membrane; integral to membrane; viral envelope
Molecular function: host cell surface receptor binding; exo-alpha-(2->8)-sialidase activity; exo-alpha-(2->6)-sialidase activity; exo-alpha-(2->3)-sialidase activity

## References
PMID 1765772

Protein: Hemagglutinin-neuraminidase (gene HN, UniProt P28883, HMDBP14353)